Metabolic pathway from glucose to shikimic acid in E
Dynamic Flux Balance Analysis to Evaluate the Strain Production Performance on Shikimic Acid Production in Escherichia coli. Yuki Kuriya, et al. Metabolites. 2020 May;10(5):198. PMC7281464, F1

Schematic diagram of the metabolic pathway from glucose to shikimic acid in E. coli. Arrows indicate metabolic reactions, and hammerhead arrows indicate feedback inhibition.
